EC 3.5.4.29: GTP cyclohydrolase IIa

Other names: GTP cyclohydrolase III
Class: Hydrolases (EC 3.-.-.-) > Acting on carbon-nitrogen bonds, other than peptide bonds (EC 3.5.-.-) > In cyclic amidines (EC 3.5.4.-)
Reaction catalysed:
- GTP + 3 H2O = 2-amino-5-formylamino-6-(5-phospho-D-ribosylamino)pyrimidin-4(3H)-one + 2 phosphate + 2 H(+)
Rhea reactions: GTP + 3 H2O = 2-amino-5-formylamino-6-(5-phospho-D-ribosylamino)pyrimidin-4(3H)-one + 2 phosphate + 2 H(+) (RHEA:22468)
Comments:
- This enzyme catalyzes the hydrolysis of the imidazole ring of guanosine 5'-triphosphate, N(7)-methylguanosine 5'-triphosphate or inosine 5'-triphosphate.
- Xanthosine 5'-triphosphate and ATP are not substrates.
- It also catalyzes the hydrolysis of diphosphate to form two equivalents of phosphate.
- Unlike EC 3.5.4.25, this enzyme does not release formate, but does hydrolyze the diphosphate from GTP to phosphate.
Cofactors recorded on its proteins: Mg(2+) (1)

Swiss-Prot proteins (27 in 26 organisms):
- Aeropyrum pernix (strain ATCC 700893 / DSM 11879 / JCM 9820 / NBRC 100138 / K1): gch3 (Q9YC89)
- Halobacterium salinarum (strain ATCC 700922 / JCM 11081 / NRC-1) (Halobacterium halobium): gch31 (Q9HQT7), gch32 (Q9HQS9)
- Halorubrum lacusprofundi (strain ATCC 49239 / DSM 5036 / JCM 8891 / ACAM 34): gch3 (B9LRB1)
- Methanobrevibacter smithii (strain ATCC 35061 / DSM 861 / OCM 144 / PS): gch3 (A5ULV0)
- Methanocaldococcus jannaschii (strain ATCC 43067 / DSM 2661 / JAL-1 / JCM 10045 / NBRC 100440) (Methanococcus jannaschii): gch3 (Q57609)
- Methanococcus maripaludis (strain C5 / ATCC BAA-1333): gch3 (A4FZ97)
- Methanococcus maripaludis (strain C6 / ATCC BAA-1332): gch3 (A9A6P4)
- Methanococcus maripaludis (strain C7 / ATCC BAA-1331): gch3 (A6VJ40)
- Methanococcus maripaludis (strain DSM 14266 / JCM 13030 / NBRC 101832 / S2 / LL): gch3 (Q6M066)
- Methanococcus vannielii (strain ATCC 35089 / DSM 1224 / JCM 13029 / OCM 148 / SB): gch3 (A6US18)
- Methanosphaera stadtmanae (strain ATCC 43021 / DSM 3091 / JCM 11832 / MCB-3): gch3 (Q2NEH8)
- Methanothermobacter thermautotrophicus (strain ATCC 29096 / DSM 1053 / JCM 10044 / NBRC 100330 / Delta H) (Methanobacterium thermoautotrophicum): gch3 (O27096)
- Natronomonas pharaonis (strain ATCC 35678 / DSM 2160 / CIP 103997 / JCM 8858 / NBRC 14720 / NCIMB 2260 / Gabara) (Halobacterium pharaonis): gch3 (Q3INZ0)
- Pyrobaculum aerophilum (strain ATCC 51768 / DSM 7523 / JCM 9630 / CIP 104966 / NBRC 100827 / IM2): gch3 (Q8ZU20)
- Pyrobaculum arsenaticum (strain DSM 13514 / JCM 11321 / PZ6): gch3 (A4WKJ7)
- Pyrobaculum calidifontis (strain DSM 21063 / JCM 11548 / VA1): gch3 (A3MV81)
- Pyrobaculum islandicum (strain DSM 4184 / JCM 9189 / GEO3): gch3 (A1RRI0)
- Pyrobaculum neutrophilum (strain DSM 2338 / JCM 9278 / NBRC 100436 / V24Sta) (Thermoproteus neutrophilus): gch3 (B1YAW1)
- Saccharolobus islandicus (strain L.S.2.15 / Lassen #1) (Sulfolobus islandicus): gch3 (C3MR15)
- Saccharolobus islandicus (strain M.14.25 / Kamchatka #1) (Sulfolobus islandicus): gch3 (C3MX03)
- Saccharolobus islandicus (strain M.16.27) (Sulfolobus islandicus): gch3 (C3MZ63)
- Saccharolobus islandicus (strain M.16.4 / Kamchatka #3) (Sulfolobus islandicus): gch3 (C4KIE1)
- Saccharolobus islandicus (strain Y.G.57.14 / Yellowstone #1) (Sulfolobus islandicus): gch3 (C3N783)
- Saccharolobus islandicus (strain Y.N.15.51 / Yellowstone #2) (Sulfolobus islandicus): gch3 (C3NGF2)
- Saccharolobus solfataricus (strain ATCC 35092 / DSM 1617 / JCM 11322 / P2) (Sulfolobus solfataricus): gch3 (Q980B6)
- Sulfurisphaera tokodaii (strain DSM 16993 / JCM 10545 / NBRC 100140 / 7) (Sulfolobus tokodaii): gch3 (Q975M4)
